sox1b (ZFIN:ZDB-GENE-060322-5)
Organism: Danio rerio
Type: Gene Ontology causal activity model

Annotated activities:
- sox1b acts causally upstream of or within positive regulation of DNA-templated transcription [PMID 16408288]
Other statements:
- sox1b (contributes to DNA-binding transcription factor activity) [PMID 16408288]
- sox1b (part of transcription regulator complex) [PMID 16408288]